C5a-C8x:O5a-*:C8y+C8y-C8y+C8y; C5x-C8y:O5x+*-*+C8x:C2y+N1x-C8y+N4y; C5x-C8y:O5x+*-*+C8x:C2y+N1x-C8y+N5x; N1x-N4y:*-Z:C2y+C5x-C8y+C8y; N1x-N5x:*-*:C2y+C5x-C8y+C8y; N4x-N4y:*-Z:C8y+C8y-C8y+C8y; N4x-N5x:*-*:C8y+C8y-C8y+C8y
KEGG reaction class RC03185 (atom-type changes at the reaction centre, the different atoms and the matched atoms)

Substrate-product pairs:
  Heme / 5-Oxo-delta-bilirubin
  Heme / 15-Oxo-beta-bilirubin

Reactions:
  Heme + 5 Reduced acceptor + 4 Oxygen <=> 5-Oxo-delta-bilirubin + Fe2+ + Formaldehyde + 5 Acceptor + 4 H2O (R10468)
  Heme + 5 Reduced acceptor + 4 Oxygen <=> 15-Oxo-beta-bilirubin + Fe2+ + Formaldehyde + 5 Acceptor + 4 H2O (R10510)

Pathways:
  Porphyrin and chlorophyll metabolism (rn00860)
  Biosynthesis of secondary metabolites (rn01110)

Orthologs:
  heme oxygenase (staphylobilin-producing) [EC:1.14.99.48] (K07145)
